Organism: Coxiella burnetii (strain RSA 493 / Nine Mile phase I)

Sub-pathway: malonyl-CoA from acetyl-CoA
Step 1 of 1: Acetyl-coenzyme A carboxylase carboxyl transferase subunit alpha, gene accA (CBU_1510), UniProt Q83BJ8, EC 2.1.3.15
  N(6)-carboxybiotinyl-L-lysyl-[protein] + acetyl-CoA = N(6)-biotinyl-L-lysyl-[protein] + malonyl-CoA [RHEA:54728]
  Location: Cytoplasm
  Function: Component of the acetyl coenzyme A carboxylase (ACC) complex. First, biotin carboxylase catalyzes the carboxylation of biotin on its carrier protein (BCCP) and then the CO(2) group is transferred by the carboxyltransferase to acetyl-CoA to form malonyl-CoA.
  Evidence for the pathway: by sequence model
Step 1 of 1: Acetyl-coenzyme A carboxylase carboxyl transferase subunit beta, gene accD (CBU_0893), UniProt Q83D51, EC 2.1.3.15
  N(6)-carboxybiotinyl-L-lysyl-[protein] + acetyl-CoA = N(6)-biotinyl-L-lysyl-[protein] + malonyl-CoA [RHEA:54728]
  Cofactors: Zn(2+)
  Location: Cytoplasm
  Function: Component of the acetyl coenzyme A carboxylase (ACC) complex. Biotin carboxylase (BC) catalyzes the carboxylation of biotin on its carrier protein (BCCP) and then the CO(2) group is transferred by the transcarboxylase to acetyl-CoA to form malonyl-CoA.
  Evidence for the pathway: by sequence model

Pathway: malonyl-CoA biosynthesis (lipid metabolism) in Coxiella burnetii (strain RSA 493 / Nine Mile phase I).
